Intestinal barrier, disruption leads to Gut derived PAMPs, increased
Key event relationship 3789, AOP-Wiki
Upstream event: Intestinal barrier, disruption
Downstream event: Gut derived PAMPs, increased

Part of:
- Intestinal FXR inhibition leading to steatohepatitis via gut‑liver axis dysregulation (AOP 642)